Type: complex
Organism: Homo sapiens

Curated causal relations that act on it:
- KAT6A (Histone acetyltransferase KAT6A) is a component of [this complex].
  Evidence (PMID 17694082; Homo sapiens, leukemia cell): Like gcn5/pcaf and p300/cbp, moz and morf are transcriptional co-activators with intrinsic hat activity.
- KAT6B (Histone acetyltransferase KAT6B) is a component of [this complex].
  Evidence (PMID 17694082; Homo sapiens): Like gcn5/pcaf and p300/cbp, moz and morf are transcriptional co-activators with intrinsic hat activity.

Regulated entity: KAT6A/KAT6B
Identifier: SIGNOR-C54
Members: KAT6B, KAT6A